# glycerol 2-dehydrogenase (NADP+)
EC 1.1.1.156
Class: Oxidoreductases > Acting on the CH-OH group of donors > With NAD+ or NADP+ as acceptor
Systematic name: glycerol:NADP+ 2-oxidoreductase (glycerone-forming)
Also called: dihydroxyacetone reductase; dihydroxyacetone (reduced nicotinamide adenine dinucleotide phosphate) reductase; dihydroxyacetone reductase (NADPH); DHA oxidoreductase; glycerol 2-dehydrogenase (NADP+)

## Reaction
* glycerol + NADP+ = glycerone + NADPH + H+

## Reactions in KEGG
* Glycerol + NADP+ <=> Glycerone + NADPH + H+ (R01039)

## Substrates
* glycerol; NADP+

## Products
* glycerone; NADPH; H+

## Pathways
* Glycerolipid metabolism (map00561)
* Metabolic pathways (map01100)

## Orthologs
* glycerol 2-dehydrogenase (NADP+) (GCY1, K18097): budding yeast GCY1

## History
* EC 1.1.1.156 created 1976

## References
* Ben-Amotz A and Avron M. NADP specific dihydroxyacetone reductase from Dunaliella parva. FEBS Lett 29:153-5 (1973) PMID:4146296
